Relations of Homo sapiens GTF2A1 in Comparative Toxicogenomics Database, through Pathway Commons
This database curates links between chemicals and genes. Its gene-to-gene pairs are inferred by rule, often only because both genes are linked to the same chemical, so the cited papers may not show a direct effect.

GTF2A1 has its expression controlled by INS [PMID 28628672].
GTF2A1 has its state changed by AQP7 [PMID 11972053, 32406909]; AQP9 [PMID 11972053, 19341753, 32406909]; AS3MT [PMID 28537708, 32406909]; CTSL [PMID 23968587, 32406909]; GSTO1 [PMID 16930657, 32406909]; OGA; PNP [PMID 12928150, 19248796, 32406909]; SLCO1B1 [PMID 16479312, 32406909].
GTF2A1 is affected by 3-isobutyl-1-methyl-7H-xanthine [PMID 28628672]; Arsenic [PMID 25304211]; Arsenic Trioxide [PMID 28318385]; CGP 52608 [PMID 28238834]; Lactic Acid [PMID 30851411]; Resveratrol [PMID 23557933]; all-trans-retinoic acid [PMID 16646664]; aristolochic acid A [PMID 33212167]; arsenite(3-) [PMID 32406909]; benzo[a]pyrene [PMID 27901495]; bisphenol A [PMID 28628672]; copper(II) sulfate [PMID 19549813]; dexamethasone [PMID 28628672]; enzyme inhibitor [PMID 23301498]; folic acid [PMID 21867686]; geldanamycin [PMID 26705709]; gemcitabine [PMID 17039268]; gold molecular entity [PMID 34973136]; indometacin [PMID 28628672]; ivermectin [PMID 32959892]; paracetamol [PMID 29067470, 33387578]; thimerosal [PMID 27188386]; trichostatin A [PMID 24935251, 26272509]; valproic acid [PMID 29154799]; vorinostat [PMID 27188386].
GTF2A1 is in a complex with G3BP1; RORA.